# MVD
Organism: Homo sapiens
Identifier: P53602
Protein name: Diphosphomevalonate decarboxylase

Regulation collected from pathway and interaction resources:
AKT1 (RAC-alpha serine/threonine-protein kinase) activates MVD [PhosphoSite, SIGNOR; PMID 25378391]
HSPA9 (Stress-70 protein, mitochondrial) inhibits MVD [HPRD, Lit-BM-17, SIGNOR; PMID 12646231]
Phosphorylation at Ser96 by AKT1 [PhosphoSite, SIGNOR; PMID 25378391]
Binding partners, no direction known: EEF1G [HPRD, SPIKE; PMID 16169070]; EIF4EBP1 [HPRD, SPIKE; PMID 16169070]; GNB5 [HPRD, SPIKE; PMID 16169070]; MVD [HINT, HPRD; PMID 18823933, 8626466]

Intercellular roles and location: intracellular, receptor